# PAX3 (paired box 3)

Organism: Homo sapiens
Source: PhosphoSitePlus regulatory sites

Modified sites with a known effect (4):
- S201 phosphorylation: ERASAPQsDEGSDID | process: cell growth, inhibited; cell motility, inhibited | PMID 25821947
- S205 phosphorylation: APQSDEGsDIDSEPD | process: cell growth, inhibited | PMID 25821947
- K437 acetylation: SQRLDHMkSLDSLPT | function: molecular association, regulation | process: cell growth, inhibited; cell differentiation, induced; transcription, altered | other binding: DNA (induced) | note: K437 decreases Hes1 transcription, K437 and K475 increase transcription of Neurog2 | PMID 21169561
- K475 acetylation: YGQYGQSkPWTF___ | function: molecular association, regulation | process: cell growth, inhibited; cell differentiation, induced; transcription, altered | other binding: DNA (induced) | note: K437 decreases Hes1 transcription, K437 and K475 increase transcription of Neurog2 | PMID 21169561

Protein type: DNA-binding; Oncoprotein; Transcription factor
UniProt: P23760
